Regulon: SCO5206 regulon
Organism: Streptomyces coelicolor A3(2)
Source: Abasy Atlas

Repressed targets (2):
- SCO5206, hydrogen peroxide sensitive repressor: strong evidence
- SCO0379, catalase: strong evidence
